# SIRT1
Type: protein
Organism: Homo sapiens
Identifier: Q96EB6
Protein name: NAD-dependent protein deacetylase sirtuin-1

Curated causal relations that act on it:
MYC (Myc proto-oncogene protein) stabilizes SIRT1 (indirect).
  Evidence (PMID 26049753; Homo sapiens): Overexpression of c-MYC resulted in SIRT1 deubiquitination, whereas c-MYC knockdown led to decrease in SIRT1 protein stability and expression.

PRKAA1 (5'-AMP-activated protein kinase catalytic subunit alpha-1) up-regulates SIRT1 (indirect).
  Evidence (PMID 19262508; Homo sapiens, muscle, skeletal muscle): The acute actions of ampk on lipid oxidation alter the balance between cellular nad+ and nadh, which acts as a messenger to activate sirt1

Starvation (stimulus) up-regulates the activity of SIRT1 (indirect).
  Evidence (PMID 15744310; Homo sapiens, liver; AMPK pathway): We show here that the Sir2 homologue, SIRT1—which modulates ageing in several species —controls the gluconeogenic/glycolytic pathways in liver in response to fasting signals through the transcriptional coactivator PGC-1α. A nutrient signalling response that is mediated by pyruvate induces SIRT1 protein in liver during fasting.

CSAG2 (Chondrosarcoma-associated gene 2/3 protein) up-regulates the activity of SIRT1 by binding.
  Evidence (PMID 32761762; Homo sapiens): Here, we show that the previously undescribed CSAG2 protein is a direct activator of SIRT1. Biochemical studies revealed that CSAG2 directly binds to and stimulates SIRT1 activity toward multiple substrates. Importantly, CSAG2 enhances SIRT1‐mediated deacetylation of p53, inhibits p53 transcriptional activity, and improves cell survival in response to genotoxic stress.

NAD(1-) (small molecule) up-regulates the activity of SIRT1 by binding.
  Evidence (PMID 10693811; Homo sapiens): Here we show that yeast and mouse Sir2 proteins are nicotinamide adenine dinucleotide (NAD)-dependent histone deacetylases

SRT1720 (chemical) up-regulates the activity of SIRT1 by chemical activation.
  Evidence (PMID 18046409; Homo sapiens; Selleck): Here we describe the identification and characterization of small molecule activators of SIRT1 that are structurally unrelated to, and 1,000-fold more potent than, resveratrol.

resveratrol (chemical) up-regulates the activity of SIRT1 by chemical activation.
  Evidence (PMID 12939617; in vitro): We show that the potent activator resveratrol, a polyphenol found in red wine, lowers the Michaelis constant of SIRT1 for both the acetylated substrate and NAD(+), and increases cell survival by stimulating SIRT1-dependent deacetylation of p53

USP22 (Ubiquitin carboxyl-terminal hydrolase 22) stabilizes SIRT1 by deubiquitination.
  Evidence (PMID 26049753; Homo sapiens): USP22 expression was regulated by c-MYC and contributed to c-MYC mediated reduction in SIRT1 polyubiquitination and degradation. USP22 directly interacted with and removing polyubiquitin chains from SIRT1 to increase SIRT1 protein stabilization and expression. These results support a role for USP22 in MYC-mediated increase in SIRT1 protein stabilization, and indicate that FLT3-ITD, c-MYC and USP22 form an oncogenic network that enhances SIRT1 expression and activity in leukemic cells.

CDK1 (Cyclin-dependent kinase 1) up-regulates SIRT1 by phosphorylation at Ser540 (HVSEDSSsPERTSPP); acting in CyclinB/CDK1.
  Evidence (PMID 19107194; Homo sapiens): We identified cyclinb/cdk1 as a cell cycle-dependent kinase that forms a complex with and phosphorylates sirt1. Mutation of two residues phosphorylated by cyclin b/cdk1 (threonine 530 and serine 540) disturbs normal cell cycle progression and fails to rescue proliferation defects in sirt1-deficient cells

CDK2 (Cyclin-dependent kinase 2) up-regulates the activity of SIRT1 by phosphorylation at Ser47 (DGPGLERsPGEPGGA).
  Evidence (PMID 27991597; Homo sapiens): Sirt1 is in turn phosphorylated by Cdk2, which may further regulate its activity. Taken together, these data demonstrate that Cdk2 deletion does not decrease Hif1α expression induced by HX, and strongly suggests that the phosphorylation of Sirt1 at Ser47 by Cdk2 requires Sirt1 deacetylase activity.

CyclinB/CDK1 (complex: CDK1, CCNB1) up-regulates SIRT1 by phosphorylation at Ser540 (HVSEDSSsPERTSPP).
  Evidence (PMID 19107194; Homo sapiens): We identified cyclinb/cdk1 as a cell cycle-dependent kinase that forms a complex with and phosphorylates sirt1. Mutation of two residues phosphorylated by cyclin b/cdk1 (threonine 530 and serine 540) disturbs normal cell cycle progression and fails to rescue proliferation defects in sirt1-deficient cells

DYRK1A (Dual specificity tyrosine-phosphorylation-regulated kinase 1A) up-regulates the activity of SIRT1 by phosphorylation at Thr530 (YLSELPPtPLHVSED).
  Evidence (PMID 20167603; Homo sapiens): DYRK1A and DYRK3 directly phosphorylate SIRT1 at Thr(522), promoting deacetylation of p53. DYRK1A and DYRK3 promote cell survival through phosphorylation and activation of SIRT1.

DYRK3 (Dual specificity tyrosine-phosphorylation-regulated kinase 3) up-regulates the activity of SIRT1 by phosphorylation.
  Evidence (PMID 20167603; Homo sapiens): DYRK1A and DYRK3 directly phosphorylate SIRT1 at Thr (522), promoting deacetylation of p53. DYRK1A and DYRK3 promote cell survival through phosphorylation and activation of SIRT1.

MAPK8 (Mitogen-activated protein kinase 8) up-regulates SIRT1 by phosphorylation at Ser47 (DGPGLERsPGEPGGA), Thr530 (YLSELPPtPLHVSED), Ser27 (ADREAASsPAGEPLR).
  Evidence (PMID 20027304; Homo sapiens; This phosphorylation increased sirt1 nuclear localization): Human sirt1 was phosphorylated by jnk1 on three sites: ser27, ser47, and thr530 and this phosphorylation of sirt1 increased its nuclear localization and enzymatic activity. Surprisingly, jnk1 phosphorylation of sirt1 showed substrate specificity resulting in deacetylation of histone h3, but not p53.

STK11 (Serine/threonine-protein kinase STK11) up-regulates the activity of SIRT1 by phosphorylation at Ser732 (EAINEAIsVKQEVTD), Ser615 (GEKNERTsVAGTVRK), Ser669 (EDDVLSSsSCGSNSD).
  Evidence (PMID 34216621; Homo sapiens): Furthermore, LKB1-mediated Sirt1 activation may also play physiological roles in the context of antiaging and anticancer. Together, these results suggest that LKB1-dependent phosphorylation of Sirt1 is crucial for mitochondrial biogenesis and respiration through the activation of PGC-1α.
  Evidence (PMID 34216621; Homo sapiens, HEK-293T cell): Resveratrol promotes the binding between LKB1 and Sirt1, which we first reported, and this binding leads to LKB1-mediated phosphorylation of Sirt1 at three different serine residues in the C terminus of Sirt1. Mechanistically, LKB1-mediated phosphorylation increases intramolecular interactions in Sirt1, such as the binding of the C terminus to the deacetylase core domain, thereby eliminating DBC1 (Deleted in Breast Cancer 1, Sirt1 endogenous inhibitor) inhibition and promoting Sirt1-substrate interaction.

FLT3 (Receptor-type tyrosine-protein kinase FLT3) stabilizes SIRT1 by post transcriptional regulation (indirect).
  Evidence (PMID 26049753; Homo sapiens): SIRT1 protein but not mRNA expression is increased in CD34+ cells from FLT3-ITD positive AML patients compared to FLT3 wild-type AML patients

FOXL2 (Forkhead box protein L2) increases the expression of SIRT1 by transcriptional regulation (indirect).
  Evidence (PMID 19010791; Homo sapiens): Foxl2 can directly activate the transcription of sirt1

CCAR2 (Cell cycle and apoptosis regulator protein 2) down-regulates the activity of SIRT1 by binding.
  Evidence (PMID 22735644; Homo sapiens): Here, we report that, in human cell lines, DNA damage triggered the phosphorylation of DBC1 on Thr454 by ATM (ataxia telangiectasia-mutated) and ATR (ataxia telangiectasia and Rad3-related) kinases. Phosphorylated DBC1 bound to and inhibited SIRT1, resulting in the dissociation of the SIRT1-p53 complex and stimulating p53 acetylation and p53-dependent cell death.

(S)-selisistat (chemical) down-regulates SIRT1 by chemical inhibition.
  Evidence (Other; Homo sapiens; Selleck)

MTOR (Serine/threonine-protein kinase mTOR) down-regulates the activity of SIRT1 by phosphorylation at Ser47 (DGPGLERsPGEPGGA).
  Evidence (PMID 21471201; Homo sapiens): These results demonstrate that the inhibition of SIRT1 by mTOR fosters survival of DNA damage-induced prematurely senescent squamous cell carcinoma cells via Bfl-1/A1 in the absence of functional p53. This process involved the mTOR-dependent phosphorylation of SIRT1 at serine 47, resulting in the inhibition of the deacetylase activity of SIRT1.

PRKAA1 (5'-AMP-activated protein kinase catalytic subunit alpha-1) down-regulates the activity of SIRT1 by phosphorylation.
  Evidence (PMID 26363315; Homo sapiens): Previous studies have reported that AMP-activated protein kinase phosphorylates and inactivates SIRT1, resulting in increased p53 acetylation in liver cancer [ xref , xref ].

STK4 (Serine/threonine-protein kinase 4) down-regulates the activity of SIRT1 by phosphorylation.
  Evidence (PMID 21212262; Homo sapiens): We found that MST1 increases p53 acetylation and transactivation by inhibiting the deacetylation of Sirtuin 1 (Sirt1) and its interaction with p53 and that Sirt1 can be phosphorylated by MST1 leading to the inhibition of Sirt1 activity.

miRNA-142-3p (microRNA) destabilizes SIRT1 by post transcriptional regulation.
  Evidence (PMID 38663003; Homo sapiens, uveal melanoma cell): MiRNA-142-3p aggravates hydrogen peroxide-induced human umbilical vein endothelial cell premature senescence by targeting SIRT1

HIC1 (Hypermethylated in cancer 1 protein) represses the expression of SIRT1 by transcriptional regulation (indirect).
  Evidence (PMID 21277938; Homo sapiens): HIC1, via its BTB/POZ domain, forms a transcriptional repressor complex with Sirt1 [8] that binds directly to Sirt1 promoter itself, repressing its transcription.

CHFR (E3 ubiquitin-protein ligase CHFR) down-regulates the quantity of SIRT1 by ubiquitination.
  Evidence (PMID 27883020; Homo sapiens): CHFR binds to and ubiquitylates SIRT1, leading to its proteasomal degradation. CHFR ubiquitylates and promotes the proteasomal degradation of SIRT1.

CSNK2A1 (Casein kinase II subunit alpha) acts, with unknown effect, on SIRT1 by phosphorylation at Ser659 (FHGAEVYsDSEDDVL), Ser661 (GAEVYSDsEDDVLSS).
  Evidence (PMID 19236849; Homo sapiens): We demonstrate that sirt1 is a substrate for protein kinase ck2 both in vitro and in vivo. Both, deletion construct analyses and serine-to-alanine mutations identified sirt1 ser-659 and ser-661 as major ck2 phosphorylation sites that are phosphorylated in vivo as well.